Carbenicillin
Rattus norvegicus, Comparative Toxicogenomics Database, MeSH D002228

Effects on cell and tissue processes:
- Carbenicillin results in increased positive regulation of urine volume, in Kidney (PMID 239076)
